Pseudomonas aeruginosa UCBPP-PA14 (BioModels MODEL2106110001): Biosynthesis of siderophore group nonribosomal peptides
Organism: Pseudomonas aeruginosa UCBPP-PA14
10 reactions and 18 genes.

1. L-ornithine 5-monooxygenase (rxn42682), EC 1.14.13.195
   NADPH + O2 + Ornithine → (2S)-2-azaniumyl-5-(hydroxyamino)pentanoate + H2O + NADP  (cytosol)
   Genes: pvdA [PA14_33810]
   KEGG R10789
   Note: *DDP 2/17/20 - replaced rPY00216 with seed rxn42682. Same reaction *PY 04/17/14 Added for pyoverdine I synthesis (virulence factor). Implemented from Metacyc (https://bit.ly/2pd5GJV). Gene is also known as pvdA.

2. hydroxy-L-ornithine formylase (rPY00217)
   (2S)-2-azaniumyl-5-(hydroxyamino)pentanoate + 10-Formyltetrahydrofolate → N5-formyl-N5-hydroxy-L-ornithine + Tetrahydrofolate  (cytosol)
   Genes: pvdF [PA14_33700]
   Note: *PY 04/17/14 Added for pyoverdine I synthesis (virulence factor). Implemented from Metacyc (https://bit.ly/2pd5GJV). Gene is also known as pvdF.

3. ferribactin synthase complex (rPY00218)
   2 N5-formyl-N5-hydroxy-L-ornithine + L-Glutamate + L-Lysine + L-Arginine + 2 L-Serine + L-Tyrosine + 2 L-Threonine + L-2,4-Diaminobutyrate → ferribactin + 12 H2O + 2 H+  (cytosol)
   Genes: pvdD [PA14_33650] and pvdJ [PA14_33630] and PA14_33610 and pvdL [PA14_33280]
   Note: *PY 04/17/14 Added for pyoverdine I synthesis (virulence factor). Implemented from Metacyc (https://bit.ly/2MHmmm6). Genes are also known as pvdD, pvdJ, pvdI, and pvdL, respectively.The actual sequential steps are quite involved. Please see the Metacyc link for full details on what is currently known about pyoverdine synthesis.

4. maturation of pyoverdine I (rPY00219)
   ferribactin + O2 → pyoverdine + H2O  (cytosol)
   Genes: pvdE [PA14_33690]
   Note: *JAB 01/20/15 - added gene; PY 04/17/14 Added for pyoverdine I synthesis (virulence factor). Implemented from Metacyc (https://bit.ly/2MHmmm6). Currently, the final maturation step of pyoverdine is unknown. It is however known to take place in the periplasmic space. For more details, see the Metacyc link.

5. isochorismatase (rxn02177), EC 3.3.2.1
   H2O + Isochorismate → Pyruvate + 2,3-Dihydroxy-2,3-dihydrobenzoate  (cytosol)
   Genes: phzD2 [PA14_39925] or phzD1 [PA14_09450]
   KEGG R03037

6. isochorismate pyruvate lyase (rxn04454), EC 4.2.99.21
   Isochorismate → Pyruvate + SALC  (cytosol)
   Genes: pchB [PA14_09220]
   Evidence: PMID 7500944
   KEGG R06602
   Note: *PY 04/17/14 Added for salycilate synthesis (virulence factor). Taken from SEED master list, but is essentially rJB00210 from Burk. Gene is also called pchB.

7. pyochelin synthase complex (rxn21407), EC 6.2.1.61
   NADPH + S-Adenosyl-L-methionine + 2 L-Cysteine + SALC ⇌ 4 H2O + NADP + S-Adenosyl-homocysteine + Pyochelin  (cytosol)
   Genes: pchD [PA14_09240] and pchE [PA14_09270] and pchF [PA14_09280] and pchG [PA14_09290]
   Note: *DDP 2/17/20 - replaced rPY00220 with seed rxn21407. Same reaction *PY 04/17/14 Added for pyochelin synthesis (virulence factor). Implemented from Metacyc (https://bit.ly/2pdtwWb). Genes are also called pchD, pchE, pchF, and pchG, respectively. Please see the Metacyc link for what is currently known about pyochelin synthesis. Compound name for pyochelin taken from SEED master list.

8. Dha production from EPch-like siderophore synthase complex (rJB00282)
   NADPH + S-Adenosyl-L-methionine + L-Cysteine + SALC ⇌ Dihydroaeruginoic acid + 4 H2O + NADP + S-Adenosyl-homocysteine  (cytosol)
   Genes: PA14_54910 and PA14_54930 and PA14_54940
   Note: *JAB 12/07/14 - second siderophore operon in PA14 highly similar to pyochelin operon in PAO1 and PA14, but final EPch synthesis prevented by mutations, resulting in high levels of Dha production - antifungal, antibacterial iron chelator; PY 04/17/14 Added for pyochelin synthesis (virulence factor). Implemented from Metacyc (https://bit.ly/2pflRqs). Genes are also called pchD, pchE, pchF, and pchG, respectively. Please see the Metacyc link for what is currently known about pyochelin synthesis. Compound name for pyochelin taken from SEED master list.

9. 2,3-dihydroxybenzoate adenylate synthase (rxn01093), EC 2.7.7.58
   ATP + 2,3-Dihydroxybenzoate ⇌ PPi + (2,3-Dihydroxybenzoyl)adenylate  (cytosol)
   Rhea 20229, 20230; KEGG R01504; MetaNetX MNXR1543

10. enterochelin synthase (rxn13827), EC 6.3.2.14
   3 (2,3-Dihydroxybenzoyl)adenylate + 3 (L-Seryl)adenylate ⇌ 6 AMP + 9 H+ + Enterobactin  (cytosol)
   Genes: pcpS [PA14_49340]

Genes: pchD, pchE, pchF, pchG, pvdA, phzD2, phzD1, pvdD, pvdJ, PA14_33610, pvdL, pcpS, pvdF, pchB, pvdE, PA14_54910, PA14_54930, PA14_54940